Aluminum Silicates
Rattus norvegicus, Comparative Toxicogenomics Database, MeSH D000538

Aluminum Silicates results in increased secretion of protein:
- Egf, Fgf2 (PMID 16335828)

Aluminum Silicates results in increased expression of protein:
- Egfr (PMID 16335828)
